MNXR164385: cysteinylglycine-S-conjugate dipeptidase

Reaction: (Z)-1-(L-cysteinylglycin-S-yl)-N-hydroxy-2-(1H-indol-3-yl)ethan-1-imine (MNXM1365501) + H2O (WATER) = glycine (MNXM29) + S-(Indolylmethylthiohydroximoyl)-L-cysteine (MNXM735008)
Mass and charge balanced.
Compounds:
- (Z)-1-(L-cysteinylglycin-S-yl)-N-hydroxy-2-(1H-indol-3-yl)ethan-1-imine (MNXM1365501; metacycM:CPD-12388), C15H18N4O4S, charge 0, SMILES [NH3+][C@@H](CS/C(CC1=CNC2=C1C=CC=C2)=N\O)C(=O)NCC(=O)[O-]
- H2O (WATER; mnx:WATER), H2O, charge 0, SMILES [H]O[H]
- glycine (MNXM29; chebi:57305), C2H5NO2, charge 0, SMILES [NH3+]CC(=O)[O-]
- S-(Indolylmethylthiohydroximoyl)-L-cysteine (MNXM735008; chebi:80546), C13H15N3O3S, charge 0, SMILES N[C@@H](CS/C(CC1=CNC2=C1C=CC=C2)=N\O)C(=O)O
EC numbers: 3.4.13.23 (cysteinylglycine-S-conjugate dipeptidase)

The same reaction in each source database:
- MetaCyc RXN-19594: (Z)-1-(L-cysteinylglycin-S-yl)-N-hydroxy-2-(1H-indol-3-yl)ethan-1-imine + H2O => (Z)-1-(L-cystein-S-yl)-N-hydroxy-2-(1H-indol-3-yl)ethan-1-imine + glycine
- ModelSEED rxn41115: H2O + indole-3-acetohydroximoyl-cysteinylglycine = Glycine + S-(Indolylmethylthiohydroximoyl)-L-cysteine
